Organism: Enterobacter sp. 638
Source: RegPrecise 3
Regulator type: Transcription factor
Regulation mode: repressor
Size: 4 genes in 1 operons
Method: comparative genomics reconstruction; positions are relative to the first gene's start codon

Regulated operons:
Operon kguE-kguK-kguT-kguD
  Site: TTTTGGAACCGGTTCCATCT at -57 (score 7.2)
  kguE (Ent638_0170): Epimerase KguE
  kguK (Ent638_0169): 2-ketogluconate kinase (EC 2.7.1.13)
  kguT (Ent638_0168): 2-ketogluconate transporter
  kguD (Ent638_0167): 2-ketogluconate 6-phosphate reductase (EC 1.1.1.43)

Regulon: PtxS regulon
Biological process: 2-ketogluconate utilization
Effector: 2-keto-D-gluconate
Regulator family: LacI
Regulator locus tag: Ent638_0171
Regulog: PtxS - Enterobacteriales
